RNA28SN4 (Homo sapiens): relations recorded in Comparative Toxicogenomics Database

RNA28SN4 is affected by 17beta-estradiol [PMID 11179685]; 2,3,7,8-tetrachlorodibenzodioxine [PMID 11179685]; 3,3'-diindolylmethane [PMID 11179685]; chloropicrin [PMID 26352163].